Curated chemical-gene interactions, Comparative Toxicogenomics Database
Organism: Homo sapiens

The compound results in decreased activity of protein:
- KCNH2 (PMID 28551711)

Effects on cell and tissue processes:
- the compound results in decreased regulation of heart rate, in Cardiovascular System (PMID 6641092)

Compound: alinidine (MeSH C022192)
